Relations of Homo sapiens INCA1 in Comparative Toxicogenomics Database, through Pathway Commons

INCA1 is affected by Resveratrol [PMID 23557933]; aristolochic acid A [PMID 33212167]; benzo[a]pyrene [PMID 27901495]; gold molecular entity [PMID 34973136]; niclosamide [PMID 36318118]; sunitinib [PMID 31533062]; valproic acid [PMID 29154799].